# glucarate dehydratase-related protein
KEGG ortholog K13918
Symbol: gudX

Genes in model organisms
- Escherichia coli K-12 MG1655: gudX
